EPB41L4B: pathway-derived functional interactions
Reactome functional interaction network. Organism: Homo sapiens.

- EPB41L4B is acted on by [expression control] CTCF, RAD21.